A KEGG ortholog group

## Reactions catalysed
* L-Aspartate + 3 NADPH + 3 H+ + 3 Oxygen <=> (2S)-2-Nitrobutanedioate + 3 NADP+ + 4 H2O (R12907)

## Pathways
* Biosynthesis of various antibiotics (map00998)
* Metabolic pathways (map01100)
* Biosynthesis of secondary metabolites (map01110)

## Modules
* Cremeomycin biosynthesis, aspartate/3,4-AHBA => cremeomycin (M00951)

## Functional classification
* Enzymes > 1. Oxidoreductases > 1.14  Acting on paired donors, with incorporation or reduction of molecular oxygen > 1.14.13  With NADH or NADPH as one donor, and incorporation of one atom of oxygen into the other donor > 1.14.13.248  this ortholog

The ortholog described above: L-aspartate N-monooxygenase (nitrosuccinate-forming)
KEGG ortholog K25562
Symbol: creE
EC: 1.14.13.248

## Cross-references
* COG: COG4529

## References
* Sugai Y et al. A nitrous acid biosynthetic pathway for diazo group formation in bacteria. Nat Chem Biol 12:73-5 (2016) doi:10.1038/nchembio.1991
* Hagihara R et al. Novel desferrioxamine derivatives synthesized using the secondary metabolism-specific nitrous acid biosynthetic pathway in Streptomyces davawensis. J Antibiot (Tokyo) 71:911-919 (2018) doi:10.1038/s41429-018-0088-1
